DOK2
Type: protein
Organism: Homo sapiens
Identifier: O60496
Protein name: Docking protein 2

Curated causal relations that act on it:
PTPRG (Receptor-type tyrosine-protein phosphatase gamma) up-regulates the activity of DOK2 by dephosphorylation at Tyr139 (CMEENELySSAVTVG).
  Evidence (PMID 25624455; in vitro): PTPRG activation by the P1-WD peptide affected the tyrosine phosphorylation of several signaling molecules. Data analysis identified 31 molecules whose phosphorylation was modified in a statistically significant manner (Table I). inhibition of ABL1, BMX, BTK, DAB1, ITGB1, JAK2, KDR, KIT, LIMK1, MET, PDGFRB, SHC1, and VCL correlates with tyrosine dephosphorylation. In contrast, SRC inhibition correlates with hyperphosphorylation of the inhibitory Tyr530 residue and with dephosphorylation of the activatory Tyr419. Moreover, CDK2 and CTTN inhibition correlates with a hyperphosphorylation of the inhibitory Tyr15 and Tyr470, respectively. In contrast, a subgroup of 13 proteins, including BLNK, DOK2, ERBB2, GRIN2B, INSR, PDGFRA, PRKCD, PXN, STAT1, STAT2, STAT3, STAT5A, and ZAP70, appears to be activated by PTPRG activity.